MNXR156331: Transport of 2-Hydroxy-Isovalerate

Reaction: 2-hydroxy-3-methylbutyric acid (MNXM1106847) [side 1] = 2-hydroxy-3-methylbutyric acid (MNXM1106847) [side 2]
Mass and charge balanced. Transport between compartments.
Compounds:
- 2-hydroxy-3-methylbutyric acid (MNXM1106847; chebi:60645), C5H10O3, charge 0, SMILES CC(C)C(O)C(=O)O

The same reaction in each source database:
- BiGG 2HIVte (Transport of 2-Hydroxy-Isovalerate): 2-Hydroxy-Isovalerate [extracellular] = 2-Hydroxy-Isovalerate [cytosol]
- BiGG EX_2hiv_e (Exchange of 2-Hydroxy-Isovalerate): 2-Hydroxy-Isovalerate [model boundary] = 2-Hydroxy-Isovalerate [extracellular]
- VMH 2HIVte: 2-Hydroxy-Isovalerate [cytosol] => 2-Hydroxy-Isovalerate [extracellular]
